Pathway figure: Dihydroxy‐Acid Dehydratases From Pathogenic Bacteria: Emerging Drug Targets to Combat Antibiotic Resistance
Paper: Dihydroxy‐Acid Dehydratases From Pathogenic Bacteria: Emerging Drug Targets to Combat Antibiotic Resistance. Tenuun Bayaraa, et al. Chemistry. 2022 Aug 4;28(44):e202200927. PMC9543379, F1

Caption: Overview of the branched chain amino acid (BCAA) biosynthesis pathway.
